Pathway: glycogen degradation
Organism: Salmonella agona (strain SL483)

Class: Glycan degradation

Member: Glycogen debranching enzyme, gene glgX (SeAg_B3738), UniProt B5F8Q3, EC 3.2.1.196
  Hydrolysis of (1->6)-alpha-D-glucosidic linkages to branches with degrees of polymerization of three or four glucose residues in limit dextrin.
  Function: Removes maltotriose and maltotetraose chains that are attached by 1,6-alpha-linkage to the limit dextrin main chain, generating a debranched limit dextrin.
  Evidence for the pathway: by sequence model
